A drug

Properties:
Formula: C529H664F12N176O316P43S6. 43Na
Exact mass: 17276.3750
Mol weight: 17284.74
Type: Nucleotide RNA interference (RNAi) drug
Sequence: (RNA 1) acaaaagcaa aacaggucua gaa (RNA 2) cuagaccugu tuugcuuuug u

Efficacy:
Antihyperlipidemic, Translation inhibitor

Diseases:
Heterozygous familial hypercholesterolemia
Atherosclerotic cardiovascular disease

Targets:
PCSK9 (mRNA)

Pathways of the targets:
Cholesterol metabolism (hsa04979)

Class:
Hypolipidemic agent
DG01946  Hypolipidemic agent
DG03128  Anti-PCSK9 antibody and siRNA

This drug is Inclisiran sodium (JAN).
KEGG drug D12293
Also called: Leqvio (TN)

Classification:
Anatomical Therapeutic Chemical (ATC) classification > C CARDIOVASCULAR SYSTEM > C10 LIPID MODIFYING AGENTS > C10A LIPID MODIFYING AGENTS, PLAIN > C10AX Other lipid modifying agents > C10AX16 Inclisiran
USP drug classification > Cardiovascular Agents > Dyslipidemics, Other > Inclisiran
Therapeutic category of drugs in Japan > 2  Agents affecting individual organs > 21  Cardiovascular agents > 218  Hyperlipidemia agents > 2189  Others
Drug groups > Hypolipidemic agent > DG01946  Hypolipidemic agent > DG03128  Anti-PCSK9 antibody and siRNA > DG03216  Inclisiran
Target-based classification of drugs > Peptidases and inhibitors > Serine peptidases > Subtilisin family > PCSK9
New drug approvals in the USA [br08319.html] > New molecular entities and new therapeutic biological products
New drug approvals in Japan [br08318.html] > Drugs with new active ingredients
New drug approvals in the USA, Europe and Japan [br08328.html] > Approval dates by FDA, EMA and PMDA

Comment:
Therapeutic category: 2189
ATC code: C10AX16
Chemical structure group: DG03216
Product (DG03216): D12293<JP/US>

Cross-references:
CAS: 1639324-62-1
PubChem: 497620706
